Caption: Schematic of the enhanced mathematical model used to represent the Gq-mediated calcium signaling pathway. Solid arrows represent either translocation or conversion reactions, while dashed lines represent enzymatic reactions. L = ligand (ligand), R = receptor, p = phosphorylated, G* = activated Gqprotein, PLC* = activated phospholipase C, PIP2 = Phosphatidylinositol 4,5-bisphosphate, IP3 = inositol triphosphate, deg = degradation, IP3R = “open” IP3 receptor, IP3R(i) = inactivated IP3R, Ca2+(ER) = endoplasmic reticulum calcium. Release of calcium from the ER is mediated by the IP3Rs; the fraction of “open” IP3Rs dictates the amount of calcium released from the ER.
Paper: Microfluidic interrogation and mathematical modeling of multi-regime calcium signaling dynamics. Andreja Jovic, et al. Integr Biol (Camb). ;5(7):932-939. PMC3704220, Fig. 3
Pathway figure: The enhanced mathematical model used to represent the Gq-mediated calcium signaling pathway
